Reaction: cis-aconitate + H2O = isocitrate(3-)
Mass and charge balanced.

The same reaction in each source database:
- BiGG: Isocitrate = H2O H2O + Cis-Aconitate
- BiGG: Isocitrate = Cis-Aconitate + H2O H2O
- BiGG: H2O H2O + Cis-aconitate(3-); (1Z)-prop-1-ene-1,2,3-tricarboxylat = Isocitrate
- KEGG: Isocitrate <=> cis-Aconitate + H2O
- SABIO-RK: Isocitrate = H2O + cis-Aconitate
- ModelSEED: Isocitrate = H2O + cis-Aconitate
- ModelSEED: H2O + cis-Aconitate = Isocitrate
- VMH: Isocitrate => Water + cis-aconitate(3-)

Names: Isocitrate hydro-lyase (cis-aconitate-forming); Aconitase (half-reaction B, Isocitrate hydro-lyase); Aconitase II; Isocitrate hydro-lyase Citrate cycle (TCA cycle) / Glyoxylate and dicarboxylate metabolism; isocitrate hydro-lyase (cis-aconitate-forming); R01900; aconitase (half-reaction B, Isocitrate hydro-lyase); aconitase (isocitrate hydro-lyase); aconitate hydratase, putative / citrate hydro-lyase/aconitase, putative; isocitrate hydro-lyase; rxn142_v; rxn142_p; rxn142_m; aconitate hydratase, cytoplasmic, putative / citrate hydro-lyase/aconitase, putative; R_R01900_x; aconitate hydratase
EC numbers: 4.2.1.3 (aconitate hydratase)
Source identifiers: BiGG ACN_b_m, BiGG ACONTb, BiGG ACONTb_1, BiGG r0426, KEGG R01900, SABIO-RK 273, ModelSEED rxn01388, ModelSEED rxn32587, ModelSEED rxn32588, ModelSEED rxn32589, ModelSEED rxn34304, VMH r0426
MetaNetX MNXR191427
